Organism: Homo sapiens
Source: UniProt family, family

Members (5):
- EGR1, EGR2, EGR3, EGR4, WT1

Category: EGR C2H2-type zinc-finger protein